Pathway: L-tryptophan biosynthesis
Organism: Polaromonas naphthalenivorans (strain CJ2)

Class: Amino-acid biosynthesis

Sub-pathway: L-tryptophan from chorismate
Step 4 of 5: Indole-3-glycerol phosphate synthase, gene trpC (Pnap_3649), UniProt A1VTG7, EC 4.1.1.48
  1-(2-carboxyphenylamino)-1-deoxy-D-ribulose 5-phosphate + H(+) = (1S,2R)-1-C-(indol-3-yl)glycerol 3-phosphate + CO2 + H2O [RHEA:23476]
  Evidence for the pathway: by sequence model
Step 5 of 5: Tryptophan synthase alpha chain, gene trpA (Pnap_3047), UniProt A1VRR8, EC 4.2.1.20
  (1S,2R)-1-C-(indol-3-yl)glycerol 3-phosphate + L-serine = D-glyceraldehyde 3-phosphate + L-tryptophan + H2O [RHEA:10532]
  Evidence for the pathway: by sequence model
Step 5 of 5: Tryptophan synthase beta chain, gene trpB (Pnap_3046), UniProt A1VRR7, EC 4.2.1.20
  (1S,2R)-1-C-(indol-3-yl)glycerol 3-phosphate + L-serine = D-glyceraldehyde 3-phosphate + L-tryptophan + H2O [RHEA:10532]
  Cofactors: pyridoxal 5'-phosphate
  Evidence for the pathway: by sequence model
